alpha-D-Glucose 6-phosphate transporter in Arabidopsis thaliana
Subsystem of OptFlux repository model AraGEM, a genome-scale metabolic model of Arabidopsis thaliana. It holds 1 reaction and 4 genes.

1. CUE1 (CAB UNDEREXPRESSED 1); antiporter/ triose-phosphate transporter; GPT2 (glucose-6-phosphate/phosphate translocator 2);PPT1 (TCP6)
   alpha-D-Glucose 6-phosphate_c [cytosol] ⇌ alpha-D-Glucose 6-phosphate_p [plastid]
   Genes: GPT2 [AT1G61800] or AT5G17630 or CUE1 [AT5G33320] or GPT1 [AT5G54800]

Genes: GPT2, AT5G17630, CUE1, GPT1